TMEM50B (Homo sapiens): relations recorded in Comparative Toxicogenomics Database
Pathway Commons computed the links between genes from records about chemicals. Many just mean that two genes share a chemical or a treatment in the cited papers.

TMEM50B has its expression controlled by INS [PMID 28628672].
TMEM50B is affected by 2,2',4,4'-Tetrabromodiphenyl ether [PMID 19095052]; 3-isobutyl-1-methyl-7H-xanthine [PMID 28628672]; Arsenic [PMID 32525701]; CGP 52608 [PMID 28238834]; Copper [PMID 20971185]; Resveratrol [PMID 23557933]; T-2 toxin [PMID 31863870]; Zinc deficiency [PMID 18593933]; acrolein [PMID 32699268]; all-trans-retinoic acid [PMID 21934132]; alpha-pinene [PMID 32699268]; benzo[a]pyrene [PMID 26238291, 27901495]; bisphenol A [PMID 28628672, 31601247]; bisphenol F [PMID 28628672]; butan-1-ol [PMID 29432896]; cisplatin [PMID 19561079]; copper(II) sulfate [PMID 19549813]; cyclosporin A [PMID 25562108]; dexamethasone [PMID 28628672]; dicrotophos [PMID 28302478]; dimethylarsinous acid [PMID 16507463]; doxorubicin [PMID 29803840]; formaldehyde [PMID 23649840]; fulvestrant [PMID 31601247]; hydrogen peroxide [PMID 18951874].
TMEM50B is affected by indometacin [PMID 28628672]; isobutanol [PMID 29432896]; methyl methanesulfonate [PMID 23649840]; niclosamide [PMID 36318118]; ochratoxin A [PMID 22124623]; ozone [PMID 32699268]; paracetamol [PMID 21420995, 33387578]; quercetin [PMID 21632981]; silicon dioxide [PMID 25895662]; sodium arsenite [PMID 28595984, 34032870]; sunitinib [PMID 31533062]; tunicamycin [PMID 22378314, 29453283]; valproic acid [PMID 19101580, 23179753, 27188386]; volatile organic compound [PMID 32699268].
TMEM50B is in a complex with RORA.